ST3GAL4: pathway-derived functional interactions
Reactome functional interaction network. Organism: Homo sapiens.

- ST3GAL4 acts on [catalysis] ACAN, FMOD, KERA, LUM, MUC1, MUC12, MUC13, MUC15, MUC16, MUC17, MUC19, MUC2, MUC20, MUC21, MUC3A, MUC3B, MUC4, MUC5AC, MUC5B, MUC6, MUC7, MUCL1, OGN, OMD, PRELP.